TRNA-queuosine biosynthesis in Trichormus variabilis (strain ATCC 29413 / PCC 7937) (Anabaena variabilis)

Class: tRNA modification

Member: S-adenosylmethionine:tRNA ribosyltransferase-isomerase, gene queA (Ava_4802), UniProt Q3M3N7, EC 2.4.99.17
  7-aminomethyl-7-carbaguanosine(34) in tRNA + S-adenosyl-L-methionine = epoxyqueuosine(34) in tRNA + adenine + L-methionine + 2 H(+) [RHEA:32155]
  Location: Cytoplasm
  Evidence for the pathway: by sequence model
Member: NADPH-dependent 7-cyano-7-deazaguanine reductase, gene queF (Ava_4416), UniProt Q3M4S2, EC 1.7.1.13
  7-aminomethyl-7-carbaguanine + 2 NADP(+) = 7-cyano-7-carbaguanine + 2 NADPH + 3 H(+) [RHEA:13409]
  Location: Cytoplasm
  Evidence for the pathway: by sequence model
